Regulator: NUP98 Fusion
Type: fusion protein
Organism: Homo sapiens
Identifier: SIGNOR-FP16

Targets:
NUP98 Fusion (fusion protein) increases the expression of CDK6 by transcriptional regulation (indirect). PMID 32344427